Reaction: H+ + NADPH + 5alpha-Androstane-17beta-ol-3-one <-> NADP+ + Androstanediol (SABIO-RK)

Homo sapiens: carbonyl reductase (NADPH) (EC 1.1.1.184), CBR1 (P16152). Source: Properties and tissue distribution of mouse monomeric carbonyl reductase (PMID 9743262).
  H+ + NADPH + 5alpha-Androstane-17beta-ol-3-one => NADP+ + Androstanediol; tissue liver; rate law Michaelis-Menten; recombinant; pH 7, 25 °C; Vmax 2e-05 mol s^-1 g^-1, Km(5alpha-Androstane-17beta-ol-3-one) 0.00049 M, concentration(NADPH) 7.5e-05 M
Homo sapiens: 3alpha-hydroxysteroid 3-dehydrogenase (EC 1.1.1.357), AKR1C3 (P42330). Source: Selective serotonin reuptake inhibitors directly alter activity of neurosteroidogenic enzymes (PMID 10557352).
  5alpha-Androstane-17beta-ol-3-one + NADPH + H+ => NADP+ + Androstanediol; tissue fetal brain; rate law Michaelis-Menten; recombinant; pH 7.3, 37 °C; Km(5alpha-Androstane-17beta-ol-3-one) 2.37e-06 ± 1e-08 M, Vmax/Km(5alpha-Androstane-17beta-ol-3-one) 0.01333 l g^-1 s^-1, concentration(NADPH) 0.002 M, concentration(5alpha-Androstane-17beta-ol-3-one) 1e-08 to 0.0001 M, Vmax 3e-08 ± 3.333e-10 mol s^-1 g^-1
  H+ + NADPH + 5alpha-Androstane-17beta-ol-3-one => NADP+ + Androstanediol; tissue fetal brain; activated by Fluoxetine; rate law Michaelis-Menten; recombinant; pH 7.3, 37 °C; Vmax/Km(5alpha-Androstane-17beta-ol-3-one) 2.167 l g^-1 s^-1, Km(5alpha-Androstane-17beta-ol-3-one) 5e-08 ± 7e-08 M, concentration(Fluoxetine) 5e-05 M, Vmax 1.083e-07 ± 3.333e-10 mol s^-1 g^-1, concentration(5alpha-Androstane-17beta-ol-3-one) 1e-08 to 0.0001 M, concentration(NADPH) 0.002 M
  NADPH + H+ + 5alpha-Androstane-17beta-ol-3-one => NADP+ + Androstanediol; tissue fetal brain; activated by Paroxetine; rate law Michaelis-Menten; recombinant; pH 7.3, 37 °C; concentration(NADPH) 0.002 M, concentration(5alpha-Androstane-17beta-ol-3-one) 1e-08 to 0.0001 M, concentration(Paroxetine) 5e-05 M, Vmax/Km(5alpha-Androstane-17beta-ol-3-one) 0.8333 l g^-1 s^-1, Km(5alpha-Androstane-17beta-ol-3-one) 3.9e-07 ± 1e-08 M, Vmax 3.333e-07 ± 6.5e-09 mol s^-1 g^-1
  NADPH + 5alpha-Androstane-17beta-ol-3-one + H+ => NADP+ + Androstanediol; tissue fetal brain; rate law Michaelis-Menten; recombinant; pH 7.3, 37 °C; concentration(Imipramine) 5e-05 M, Vmax 6.667e-07 ± 1.5e-08 mol s^-1 g^-1, Km(5alpha-Androstane-17beta-ol-3-one) 1.78e-05 ± 1.8e-06 M, concentration(5alpha-Androstane-17beta-ol-3-one) 1e-08 to 0.0001 M, concentration(NADPH) 0.002 M, Vmax/Km(5alpha-Androstane-17beta-ol-3-one) 0.03333 l g^-1 s^-1
Homo sapiens: 3alpha-hydroxysteroid 3-dehydrogenase (EC 1.1.1.357), AKR1C2 (P52895). Source: An indomethacin analogue, N-(4-chlorobenzoyl)-melatonin, is a selective inhibitor of aldo-keto reductase 1C3 (type 2 3alpha-HSD, type 5 17beta-HSD, and prostaglandin F synthase), a potential target for the treatment of hormone dependent and hormone independent malignancies (PMID 17950253).
  5alpha-Androstane-17beta-ol-3-one + NADPH + H+ => NADP+ + Androstanediol; recombinant; pH 7, 37 °C; kcat/Km(5alpha-Androstane-17beta-ol-3-one) 1.367e+04 M^-1 s^-1, concentration(5alpha-Androstane-17beta-ol-3-one) 1.5e-06 to 1.65e-05 M, Km(5alpha-Androstane-17beta-ol-3-one) 4.6e-06 ± 1.4e-06 M, kcat 0.06333 ± 0.005 s^-1, concentration(NADPH) 0.0002 M
Mus musculus: carbonyl reductase (NADPH) (EC 1.1.1.184), Cbr1 (P48758). Source: Properties and tissue distribution of mouse monomeric carbonyl reductase (PMID 9743262).
  5alpha-Androstane-17beta-ol-3-one + NADPH + H+ => Androstanediol + NADP+; tissue cerebellum; concentration(5alpha-Dihydrotestosterone) 5e-05 M, concentration(NADPH) 7.5e-05 M, Vmax 5e-07 mol s^-1 g^-1